Peldesine (USAN)
KEGG drug D05396

Properties:
Formula: C12H11N5O
Exact mass: 241.0964
Mol weight: 241.2486

Efficacy:
Antineoplastic, Antipsoriatic

Targets:
PNP

Pathways of the targets:
Purine metabolism (hsa00230)
Pyrimidine metabolism (hsa00240)
Nicotinate and nicotinamide metabolism (hsa00760)

Classification:
Target-based classification of drugs > Enzymes > Transferases (EC2) > Pentosyltransferases > PNP

Cross-references:
CAS: 133432-71-0
PubChem: 47207072
PDB-CCD: BC3[PDBj]
LigandBox: D05396
NIKKAJI: J531.895E
